# alpha,alpha-Trehalose + Protein N(pi)-phospho-L-histidine <=> alpha,alpha'-Trehalose 6-phosphate + Protein histidine
KEGG reaction R02780

## Equation
alpha,alpha-Trehalose + Protein N(pi)-phospho-L-histidine <=> alpha,alpha'-Trehalose 6-phosphate + Protein histidine

## Compounds
* Protein histidine (C00615, C7H8N4O2R2)
* alpha,alpha'-Trehalose 6-phosphate (C00689, C12H23O14P)
* alpha,alpha-Trehalose (C01083, C12H22O11)
* Protein N(pi)-phospho-L-histidine (C04261, C7H9N4O5PR2)

## Substrate-product pairs
* alpha,alpha'-Trehalose 6-phosphate / alpha,alpha-Trehalose (RC00017)
* Protein histidine / Protein N(pi)-phospho-L-histidine (RC03206)

## Pathways
* Starch and sucrose metabolism (map00500)

## Enzymes
* protein-Npi-phosphohistidine---trehalose phosphotransferase (EC 2.7.1.201)

## Orthologs
* sugar PTS system EIIA component (crr, K02777): E. coli crr
* trehalose PTS system EIIBC or EIIBCA component (treB, treP, K02819): E. coli treB

## Comment
* TreB
* Ref.: 1. J Bacteriol 1994 ;176(18) :5654-5664
* Ref.: 2. J Bacteriol 1996 ;178(21) :6250-6257
* Same as: R06229

## Cross-references
* RHEA: 33374
